Pathway: L-proline biosynthesis
Organism: Lactococcus lactis subsp. cremoris (strain MG1363)

Class: Amino-acid biosynthesis

Sub-pathway: L-glutamate 5-semialdehyde from L-glutamate
Step 2 of 2: Gamma-glutamyl phosphate reductase, gene proA (llmg_0886), UniProt A2RJM8, EC 1.2.1.41
  L-glutamate 5-semialdehyde + phosphate + NADP(+) = L-glutamyl 5-phosphate + NADPH + H(+) [RHEA:19541]
  Location: Cytoplasm
  Function: Catalyzes the NADPH-dependent reduction of L-glutamate 5-phosphate into L-glutamate 5-semialdehyde and phosphate. The product spontaneously undergoes cyclization to form 1-pyrroline-5-carboxylate.
  Evidence for the pathway: by sequence model
